# Colorectal Carcinoma
Organism: Homo sapiens
Source: DisGeNet, disease

Members (240):
1. ABCA1, ABCA10, ABCA12, ABCA13, ABCA3, ABCA4, ABCA5, ABCA6, ABCA8, ABCA9, ABCB1, ABCB10, ABCB11, ABCB4, ABCB5, ABCB6, ABCC1, ABCC2, ABCC3, ABCC4, ABCC5, ABCC6, ABCC8, ABCD2, ABCD3, ABCD4, ABCE1, ABCG1, ABCG2, ACKR3, ADH1B, AKR1B10, AKT1, ALDH2, AMACR, ANP32A, APC, APC2, ARID1A, ARNT, ATP7B, AURKA, AXIN2, BCL2, BIRC5, BMP4, BOLL, BRAF, BUB1B, CABLES1
2. CABYR, CACUL1, CALCOCO2, CALR, CASP8, CBX5, CD109, CD226, CD9, CDH1, CDH22, CDH5, CDH7, CFTR, CHD5, CHEK2, CNPPD1, COL7A1, CPAMD8, CSF2, CTBP1, CTNNB1, CXCL8, CYP1A2, CYP1B1, CYP2A6, DCC, DCLK1, DHFR, DLC1, DONSON, DPAGT1, DPYD, EFEMP1, EGFR, EIF3H, EP300, EPHA1, ERCC2, ESR2, EVL, EXO1, EYA4, FADS1, FADS2, FAT1, FBLN2, FBN2, FEN1, FGFR3
3. FLCN, FLNC, FOXL2, FPGS, GALNT12, GAPDH, GATA4, GATA5, GGH, GNB4, GNB5, GPNMB, GPX4, GREM1, GRID1, GRIN2A, GSTM1, GSTM3, GUCY1A2, GUCY2C, HAPLN1, HOXD1, HOXD9, ICAM5, IFNA13, IFNA2, IGF2, IGFBP3, IL6ST, ING4, IPP, JPH3, KDM2A, KDR, KRAS, LAMA1, LGR5, LGR6, LRRC3B, LY96, MKI67, MLH1, MLH3, MMP1, MMP2, MSH2, MTHFR, MTRR, NAMPT, NEURL1
4. NME1, NME2, NQO1, NR4A2, NRAS, NRCAM, NT5C, NTNG1, NUSAP1, NXN, ODC1, PAIP2, PARP1, PAX8, PGM1, PHETA1, PIK3CA, PMM2, POLD1, POLD3, POLE, POSTN, PPARG, PPM1E, PPOX, PPP1R14A, PRKCB, PRKCE, PRKD1, PROM1, PTGS2, PTPRD, PYCARD, RET, RHPN2, RNF182, RNF43, RRM2, SCG5, SELENBP1, SELENOP, SERPINB5, SFRP1, SFRP2, SFRP4, SFRP5, SFXN1, SH3TC1, SLC19A1, SLC22A15
5. SMAD2, SMAD4, SMAD7, SOD2, SOX17, SPARC, SRC, STARD8, STRAP, SYNE1, TCERG1L, TCF7L2, TCN2, TFPI2, TFRC, TGFB1, TGFBR1, TK1, TLR2, TLR4, TNF, TNFSF10, TNFSF13, TP53, TP63, TRPM7, TXNRD1, TYMP, TYMS, UMPS, UNG, VTI1A, WIF1, XAF1, ZFP36L2, ZKSCAN3, ZMIZ1, ZNF292, ZNF432, ZNF569